Reaction catalysed:
- an acylcholine + H2O = a carboxylate + choline + H(+)
Rhea reactions: an acylcholine + H2O = a carboxylate + choline + H(+) (RHEA:21964)

Swiss-Prot proteins (14 in 13 organisms):
- Acanthamoeba polyphaga mimivirus (APMV): MIMI_L906 (Q5UR02)
- Bos taurus (Bovine): BCHE (P32749)
- Branchiostoma lanceolatum (Common lancelet) (Amphioxus lanceolatum): CHE1 (Q95000), CHE2 (Q95001)
- Canis lupus familiaris (Dog) (Canis familiaris): BCHE (P32750)
- Equus caballus (Horse): BCHE (P81908)
- Felis catus (Cat) (Felis silvestris catus): BCHE (O62760)
- Homo sapiens (Human): BCHE (P06276)
- Macaca mulatta (Rhesus macaque): BCHE (P32751)
- Mus musculus (Mouse): Bche (Q03311)
- Oryctolagus cuniculus (Rabbit): BCHE (P21927)
- Ovis aries (Sheep): BCHE (P32753)
- Panthera tigris tigris (Bengal tiger): BCHE (O62761)
- Sus scrofa (Pig): BCHE (P32752)

This is EC 3.1.1.8, cholinesterase.
Other names: acylcholine acylhydrolase; benzoylcholinesterase; butyrylcholine esterase; choline esterase II (unspecific); non-specific cholinesterase; pseudocholinesterase
Class: Hydrolases (EC 3.-.-.-) > Acting on ester bonds (EC 3.1.-.-) > Carboxylic ester hydrolases (EC 3.1.1.-)
Comments:
- Acts on a variety of choline esters and a few other compounds.
